MNXR203821: reaction in the MetaNetX namespace

Reaction: an N(4)-{beta-D-GlcNAc-(1->2)-alpha-D-Man-(1->3)-[beta-D-GlcNAc-(1->2)-alpha-D-Man-(1->6)]-beta-D-Man-(1->4)-beta-D-GlcNAc-(1->4)-[alpha-L-Fuc-(1->6)]-beta-D-GlcNAc}-L-asparaginyl-[protein] + UDP-N-acetyl-alpha-D-glucosamine = UDP + an N(4)-{beta-D-GlcNAc-(1->2)-alpha-D-Man-(1->3)-[beta-D-GlcNAc-(1->4)]-[beta-D-GlcNAc-(1->2)-alpha-D-Man-(1->6)]-beta-D-Man-(1->4)-beta-D-GlcNAc-(1->4)-[alpha-L-Fuc-(1->6)]-beta-D-GlcNAc}-L-asparaginyl-[protein]
Not balanced or not checked.
Compounds:
- an N(4)-{beta-D-GlcNAc-(1->2)-alpha-D-Man-(1->3)-[beta-D-GlcNAc-(1->2)-alpha-D-Man-(1->6)]-beta-D-Man-(1->4)-beta-D-GlcNAc-(1->4)-[alpha-L-Fuc-(1->6)]-beta-D-GlcNAc}-L-asparaginyl-[protein] (MNXM1090658; rheaG:13532)
- UDP-N-acetyl-alpha-D-glucosamine (MNXM1104529; chebi:57705), C17H25N3O17P2, charge -2, SMILES CC(=O)N[C@H]1[C@@H](OP(=O)([O-])OP(=O)([O-])OC[C@H]2O[C@@H](N3C=CC(=O)NC3=O)[C@H](O)[C@@H]2O)O[C@H](CO)[C@@H](O)[C@@H]1O
- UDP (MNXM1102128; chebi:58223), C9H11N2O12P2, charge -3, SMILES O=C1C=CN([C@@H]2O[C@H](COP(=O)([O-])OP(=O)([O-])[O-])[C@@H](O)[C@H]2O)C(=O)N1
- an N(4)-{beta-D-GlcNAc-(1->2)-alpha-D-Man-(1->3)-[beta-D-GlcNAc-(1->4)]-[beta-D-GlcNAc-(1->2)-alpha-D-Man-(1->6)]-beta-D-Man-(1->4)-beta-D-GlcNAc-(1->4)-[alpha-L-Fuc-(1->6)]-beta-D-GlcNAc}-L-asparaginyl-[protein] (MNXM1563554; rheaG:20274)

The same reaction in each source database:
- Rhea 83967: an N(4)-{beta-D-GlcNAc-(1->2)-alpha-D-Man-(1->3)-[beta-D-GlcNAc-(1->2)-alpha-D-Man-(1->6)]-beta-D-Man-(1->4)-beta-D-GlcNAc-(1->4)-[alpha-L-Fuc-(1->6)]-beta-D-GlcNAc}-L-asparaginyl-[protein] + UDP-N-acetyl-alpha-D-glucosamine = an N(4)-{beta-D-GlcNAc-(1->2)-alpha-D-Man-(1->3)-[beta-D-GlcNAc-(1->4)]-[beta-D-GlcNAc-(1->2)-alpha-D-Man-(1->6)]-beta-D-Man-(1->4)-beta-D-GlcNAc-(1->4)-[alpha-L-Fuc-(1->6)]-beta-D-GlcNAc}-L-asparaginyl-[protein] + UDP + H(+)
